MNXR175607: nucleoside diphosphokinase

Reaction: ATP (MNXM3) + Ribonucleoside-Diphosphates (MNXM735706) = ADP (MNXM40333) + Ribonucleoside-Triphosphates (MNXM729020)
Not balanced or not checked.
Compounds:
- ATP (MNXM3; chebi:30616), C10H12N5O13P3, charge -4, SMILES NC1=NC=NC2=C1N=CN2[C@@H]1O[C@H](COP(=O)([O-])OP(=O)([O-])OP(=O)([O-])[O-])[C@@H](O)[C@H]1O
- Ribonucleoside-Diphosphates (MNXM735706; seedM:cpd28107), C5H9O10P2*, charge -2, SMILES [*][C@@H]1O[C@H](COP(=O)([O-])OP(=O)([O-])O)[C@@H](O)[C@H]1O
- ADP (MNXM40333; chebi:456216), C10H12N5O10P2, charge -3, SMILES NC1=NC=NC2=C1N=CN2[C@@H]1O[C@H](COP(=O)([O-])OP(=O)([O-])[O-])[C@@H](O)[C@H]1O
- Ribonucleoside-Triphosphates (MNXM729020; seedM:cpd28109), C5H9O13P3*, charge -3, SMILES [*][C@@H]1O[C@H](COP(=O)([O-])OP(=O)([O-])OP(=O)([O-])O)[C@@H](O)[C@H]1O
EC numbers: 2.7.4.6 (nucleoside-diphosphate kinase)

The same reaction in each source database:
- ModelSEED rxn20458 (nucleoside diphosphokinase; ATP:nucleoside-diphosphate phosphotransferase; NDK; NUCLEOSIDE-DIP-KIN-RXN.c; Nucleoside 5'-diphosphate phosphotransferase; Nucleoside diphosphokinase; Nucleoside-diphosphate kinase; UDP kinase; nucleoside 5'-diphosphate kinase; nucleoside diphosphate (UDP) kinase; nucleoside-diphosphate kinase; nucleotide phosphate kinase; uridine diphosphate kinase): ATP + Ribonucleoside-Diphosphates = ADP + Ribonucleoside-Triphosphates
- ModelSEED rxn20459 (nucleoside diphosphokinase; ATP:nucleoside-diphosphate phosphotransferase; NDK; NUCLEOSIDE-DIP-KIN-RXN.n; Nucleoside 5'-diphosphate phosphotransferase; Nucleoside diphosphokinase; Nucleoside-diphosphate kinase; UDP kinase; nucleoside 5'-diphosphate kinase; nucleoside diphosphate (UDP) kinase; nucleoside-diphosphate kinase; nucleotide phosphate kinase; uridine diphosphate kinase): ATP + Ribonucleoside-Diphosphates = ADP + Ribonucleoside-Triphosphates
- ModelSEED rxn28041 (NUCLEOSIDE-DIP-KIN-RXN.d; ATP:nucleoside-diphosphate phosphotransferase; NDK; Nucleoside 5'-diphosphate phosphotransferase; Nucleoside diphosphokinase; Nucleoside-diphosphate kinase; UDP kinase; nucleoside 5'-diphosphate kinase; nucleoside diphosphate (UDP) kinase; nucleoside diphosphokinase; nucleoside-diphosphate kinase; nucleotide phosphate kinase; uridine diphosphate kinase): ATP + Ribonucleoside-Diphosphates = ADP + Ribonucleoside-Triphosphates
- ModelSEED rxn28043 (Nucleoside-diphosphate kinase; ATP:nucleoside-diphosphate phosphotransferase; NDK; NUCLEOSIDE-DIP-KIN-RXN.m; Nucleoside 5'-diphosphate phosphotransferase; Nucleoside diphosphokinase; UDP kinase; nucleoside 5'-diphosphate kinase; nucleoside diphosphate (UDP) kinase; nucleoside diphosphokinase; nucleoside-diphosphate kinase; nucleotide phosphate kinase; uridine diphosphate kinase): ATP + Ribonucleoside-Diphosphates = ADP + Ribonucleoside-Triphosphates
